# STT3A (STT3A, catalytic subunit of the oligosaccharyltransferase complex)

Organism: Gallus gallus
Source: PhosphoSitePlus regulatory sites

Modified sites with a known effect (2):
- S286 phosphorylation: SSGGVTEsPGALPKH | function: enzymatic activity, induced | process: cell cycle regulation | PMID 21765472
- S301 phosphorylation: IRSDTDFsPVKSALG | function: enzymatic activity, induced | process: cell cycle regulation | PMID 21765472

Protein type: EC 2.7.11.1; KINASE; Kinase, protein; Protein kinase, CAMK; Protein kinase, Ser/Thr (non-receptor); Tumor suppressor
UniProt: Q8AYC9
